Reaction: ATP (MNXM3) [side 1] = ATP (MNXM3) [side 2]
Mass and charge balanced. Transport between compartments.

The same reaction in each source database:
- BiGG: ATP C10H12N5O13P3 [cytosol] = ATP C10H12N5O13P3 [mitochondrion]
- BiGG: ATP C10H12N5O13P3 [chloroplast] = ATP C10H12N5O13P3 [cytosol]
- BiGG: ATP C10H12N5O13P3 [nucleus] = ATP C10H12N5O13P3 [cytosol]
- BiGG: ATP C10H12N5O13P3 [peroxisome] = ATP C10H12N5O13P3 [cytosol]
- BiGG: ATP C10H12N5O13P3 [model boundary] = ATP C10H12N5O13P3 [cytosol]
- BiGG: ATP C10H12N5O13P3 [model boundary] = ATP C10H12N5O13P3 [extracellular]
- BiGG: ATP C10H12N5O13P3 [extracellular] = ATP C10H12N5O13P3 [cytosol]
- MetaCyc: ATP [outside] => ATP [inside]
- Rhea: ATP(in) = ATP(out)
- SABIO-RK: ATP [inside] <=> ATP [outside]
- ModelSEED: ATP [outside] = ATP [inside]
- ModelSEED: ATP [inside] = ATP [outside]
- VMH: ATP [cytosol] => ATP [nucleus]
- VMH: ATP [cytosol] => ATP [peroxisome]
- VMH: ATP [Golgi] => ATP [cytosol]
- VMH: ATP [cytosol] => ATP [extracellular]

Names: ADP/ATP antiport, mitochondria, step 2; ATP transporter,apicoplast; ATP diffusion in nucleus; ATP transporter, peroxisomal; DM atp; EX atp LPAREN e RPAREN; ATP Exporter (ATP-E); TRANS-RXNBWI-115471.ce; ABC TRANSPORTER 1; R_TCM11; R_TCP20; PEROXISOMAL ABC TRANSPORTER 1; R_TCX8; TR_met141_c_g
EC numbers: 9.A.6.1.1
Source identifiers: BiGG ATP2t_m, BiGG ATPtc, BiGG ATPtn, BiGG ATPtx, BiGG DM_atp_c, BiGG EX_atp_e, BiGG r1116, MetaCyc RXN-14913, Rhea 75687, SABIO-RK 13978, ModelSEED rxn29318, ModelSEED rxn31158, ModelSEED rxn31176, ModelSEED rxn31193, ModelSEED rxn32746, VMH ATPtn, VMH ATPtx, VMH HMR_6578, VMH r1116
MetaNetX MNXR96140
